Acetaminophen, caffeine and dihydrocodeine bitartrate
KEGG drug D12295
Also called: Trezix (TN)

Properties
  Component: Acetaminophen, (Caffeine | Caffeine hydrate), Dihydrocodeine bitartrate

Efficacy
  Analgesic

Classification
  USP drug classification > Analgesics > Analgesics Combinations/ Other > Acetaminophen/ Caffeine/ Dihydrocodeine Bitartrate

Comment
  Product: D12295<US>

Cross-references
  PubChem: 497620708
